lysR regulon
Escherichia coli K-12 MG1655, CoryneRegNet 7

Regulator gene: b2839, DNA-binding transcriptional dual regulator LysR

Activated targets (1):
- lysA (b2838), diaminopimelate decarboxylase: experimental (RegulonDB)

Repressed targets (1):
- lysR (b2839), DNA-binding transcriptional dual regulator LysR: experimental (RegulonDB)
